Caption: Model for the regulation of cta3+ expression. Under nonstress conditions, cta3+ expression is repressed by Tup11 and/or Tup12 that are tethered to the promoter through interaction with a site-specific DNA binding protein “X.” Activation of the Sty1 pathway alone is insufficient to induce expression, and the Tup repressors prevent activation by Atf1-Pcr1 and Prr1. Elevated Ca2+ or K+ concentrations trigger the activity of other pathways (indicated by dashed lines) that interfere with Tup repression and/or facilitate activation via the response regulator Prr1 and Atf1-Pcr1. In cells lacking the Tup repressors, specificity is lost and expression is induced in response to a range of stresses.
Paper: Role of Fission Yeast Tup1-like Repressors and Prr1 Transcription Factor in Response to Salt Stress. Amanda Greenall, et al. Mol Biol Cell. 2002 Sep;13(9):2977-2989. PMC124137, F10
Pathway figure: Model for the regulation of cta3+ expression
